Ligand: milciclib
Type: synthetic organic

Targets:
cyclin dependent kinase 1 [CDK1] (inhibitor, inhibition; pIC50 5.9; human; PMID 30234987)
cyclin dependent kinase 2 [CDK2] (inhibitor, inhibition; pIC50 7.3; human; PMID 19603809)
cyclin dependent kinase 2 [CDK2] (inhibitor, inhibition; pIC50 6.2; human; PMID 30234987)
cyclin dependent kinase 2 [CDK2] (inhibitor, inhibition; pIC50 7.0; human; PMID 30234987)
cyclin dependent kinase 4 [CDK4] (inhibitor, inhibition; pIC50 6.8; human; PMID 19603809)
cyclin dependent kinase 4 [CDK4] (inhibitor, inhibition; pIC50 6.7; human; PMID 30234987)
cyclin dependent kinase 5 [CDK5] (inhibitor, inhibition; pIC50 6.4; human; PMID 30234987)
cyclin dependent kinase 7 [CDK7] (inhibitor, inhibition; pIC50 6.6; human; PMID 30234987)
cyclin dependent kinase 7 [CDK7] (inhibitor, inhibition; pIC50 6.8; human; PMID 19603809)
cyclin dependent kinase 9 [CDK9] (inhibitor, inhibition; pIC50 5.1; human; PMID 30234987)
neurotrophic receptor tyrosine kinase 1 [NTRK1] (inhibitor, inhibition; pIC50 7.3; human; PMID 19603809)